Proguanil
Homo sapiens, Comparative Toxicogenomics Database, MeSH D002727

Proguanil results in decreased activity of protein:
- CYP2C19, CYP2D6, CYP3A4 (PMID 11124226)

Interactions in context:
- CYP2C19 protein results in increased metabolism of Proguanil (PMID 12464242)
- Proguanil inhibits the reaction [SLC47A1 protein results in increased uptake of 1-Methyl-4-phenylpyridinium] (PMID 22419765)
- Proguanil inhibits the reaction [SLC47A2 protein results in increased uptake of 1-Methyl-4-phenylpyridinium] (PMID 22419765)

Effects on cell and tissue processes:
- Proguanil promotes the reaction [[TVB-3664 co-treated with trametinib] results in decreased cell population proliferation], in Melanocytes, Cell Line, Tumor (PMID 37072838)
